fagopyritol B3 (cpd25113) in ModelSEED biochemistry

formula C24H42O21, charge 0, mass 666.0; SMILES OC[C@H]1O[C@H](OC[C@H]2O[C@H](OC[C@H]3O[C@H](O[C@H]4[C@@H](O)[C@H](O)[C@H](O)[C@@H](O)[C@@H]4O)[C@H](O)[C@@H](O)[C@H]3O)[C@H](O)[C@@H](O)[C@H]2O)[C@H](O)[C@@H](O)[C@H]1O; InChIKey XCUQINBMYSWRHJ-DLRKVQIZSA-N

MetaCyc CPD-8255

Formed in:
- H2O [inside] + ATP [inside] + fagopyritol B3 [outside] => ADP [inside] + Phosphate [inside] + H+ [inside] + fagopyritol B3 [inside] (rxn18566, EC 3.6.3.18)
- O-alpha-D-galactopyranosyl-(1->6)-O-alpha-D-galactopyranosyl-(1->2)-1D-chiro-inositol + Galactosides <=> fagopyritol B3 (rxn24923)
- fagopyritol B3 [outside] <=> fagopyritol B3 [inside] (rxn29429)
- H+ [outside] + fagopyritol B3 [outside] <=> H+ [inside] + fagopyritol B3 [inside] (rxn29598)